alternative complement pathway

Organism: Homo sapiens
Source: BioCarta (as imported by the Pathway Interaction Database) alternativepathway

Outcomes:
- cytolysis: activated by: C5b/C6/C7/C8a/C8b/C8g/C9/C9/C9

Steps (the source gives no order; links and order are inferred where one step's product is used by another):

Reaction 1
C3 -> C3 {inactive}
Location: extracellular region
Catalysed by: water (jp14)
Leads to: step 2

Reaction 2: Complex assembly
C3 {inactive} + Fb -> Fb/C3 (-)
Location: extracellular region
Catalysed by: Mg ++
Where:
  Fb/C3 (-) = complex of Fb, C3 {inactive}
Leads to: step 13, step 3

Reaction 3
C3 -> C3a + C3b
Location: extracellular region
Catalysed by: Fb/C3 (-)
Leads to: step 4

Reaction 4: Complex assembly
C3b + Fb -> Fb/C3b
Location: extracellular region
Where:
  Fb/C3b = complex of Fb, C3b
Leads to: step 5

Reaction 5: Complex assembly
Fb/C3b -> Ba + Bb/C3b
Location: extracellular region
Catalysed by: properdin factor d esterase (CFD)
Where:
  Bb/C3b = complex of Bb, C3b
Leads to: step 6

Reaction 6: Complex assembly
properdin (CFP) + Bb/C3b -> properdin/Bb/C3b
Location: extracellular region
Where:
  properdin/Bb/C3b = complex of Bb, C3b, properdin (CFP)
Leads to: step 7

Reaction 7: Complex assembly
C5 + properdin/Bb/C3b -> properdin/Bb/C3b/C5
Location: extracellular region
Where:
  properdin/Bb/C3b/C5 = complex of Bb, C5, C3b, properdin (CFP)
Leads to: step 8

Reaction 8: Complex assembly
properdin/Bb/C3b/C5 -> C5a + properdin/Bb/C3b/C5b
Location: extracellular region
Where:
  properdin/Bb/C3b/C5b = complex of Bb, C3b, properdin (CFP), C5b
Leads to: step 9

Reaction 9: Complex assembly
C6 + properdin/Bb/C3b/C5b [extracellular region] -> properdin/Bb/C3b/C5b/C6 [extracellular region]
Where:
  properdin/Bb/C3b/C5b/C6 = complex of Bb, C6, C3b, properdin (CFP), C5b
Leads to: step 10

Reaction 10: Complex assembly
properdin/Bb/C3b/C5b/C6 [extracellular region] + C7 [extracellular region] -> C5b/C6/C7 + properdin/Bb/C3b [extracellular region]
Where:
  C5b/C6/C7 = complex of C6, C5b, C7
Leads to: step 7, step 11

Reaction 11: Complex assembly
C8 [extracellular region] + C5b/C6/C7 -> C5b/C6/C7/C8
Where:
  C8 = complex of C8b, C8a, C8g
  C5b/C6/C7/C8 = complex of C8b, C6, C8a, C8g, C5b, C7
Leads to: step 12

Reaction 12: Complex assembly
3 C9 [extracellular region] + C5b/C6/C7/C8 -> C5b/C6/C7/C8a/C8b/C8g/C9/C9/C9
Where:
  C5b/C6/C7/C8a/C8b/C8g/C9/C9/C9 = complex of C8b, 3 C9, C8a, C6, C5b, C8g, C7
Leads to: cytolysis

Reaction 13: Complex assembly
Fb/C3 (-) -> Bb/C3 (-) + Ba
Location: extracellular region
Catalysed by: properdin factor d esterase (CFD)
Where:
  Bb/C3 (-) = complex of Bb, C3 {inactive}

Genes (10): C3, C5, C6, C7, C8A, C8B, C8G, C9, CFD, CFP